MNXR160715: Phosphatidyl inositol3,4,5triphosphate(C16:0,C18:1)

Reaction: Phosphatidylinositol 3,4,5-trisphosphate(plasmodium,C16:0,C18:1) (MNXM1093624) + ADP (MNXM40333) = Phosphatidylinositol 3,4-bisphosphate(plasmodium,C16:0,C18:1) (MNXM1093626) + ATP (MNXM3)
Not balanced or not checked.

The same reaction in each source database:
- BiGG PI34P5K_16_0_18_3 (Phosphatidyl inositol3,4,5triphosphate(C16:0,C18:1)): ADP C10H12N5O10P2 + H+ + Phosphatidylinositol 3,4,5-trisphosphate(plasmodium,C16:0,C18:1) = ATP C10H12N5O13P3 + Phosphatidylinositol 3,4-bisphosphate(plasmodium,C16:0,C18:1)
